A KEGG ortholog group

[Diseases]
* Familial adult myoclonic epilepsy (H02213)

[Functional classification]
* KEGG Orthology (KO) > Brite Hierarchies > Protein families: genetic information processing > Chromosome and associated proteins
* Chromosome and associated proteins > Eukaryotic type > Histone modification proteins > HAT complexes > ATAC complex

This ortholog is YEATS domain-contaning protein 2.
KEGG ortholog K24539
Symbol: YEATS2

[Genes in model organisms]
* Homo sapiens (human): YEATS2
* Mus musculus (house mouse): Yeats2
* Drosophila melanogaster (fruit fly): D12
* Rattus norvegicus (rat): Yeats2
* Danio rerio (zebrafish): yeats2

[References]
* Mi W et al. YEATS2 links histone acetylation to tumorigenesis of non-small cell lung cancer. Nat Commun 8:1088 (2017) PMID:29057918
